Organism: Homo sapiens
EC: 2.3.1.85; 2.3.1.38; 2.3.1.39; 2.3.1.41; 1.1.1.100; 4.2.1.59; 1.3.1.39; 3.1.2.14

Reactions catalysed:
3-Hydroxybutyric acid => But-2-enoic acid
(R)-3-Hydroxyhexanoic acid => trans-Hex-2-enoic acid
(R)-3-Hydroxyoctanoic acid => trans-2-Octenoic acid
(R)-3-Hydroxydecanoic acid => trans-Dec-2-enoic acid
(R)-3-Hydroxydodecanoic acid => trans-Dodec-2-enoic acid
(R)-3-Hydroxy-tetradecanoic acid => trans-Tetra-dec-2-enoic acid
(R)-3-Hydroxy-hexadecanoic acid => Trans-Hexa-dec-2-enoic acid

Function:
Fatty acid synthetase catalyzes the formation of long-chain fatty acids from acetyl-CoA, malonyl-CoA and NADPH. This multifunctional protein has 7 catalytic activities and an acyl carrier protein.

Enzyme or complex: Fatty acid synthase. Dyhydrase Domain (Fatty acid synthase, FASN, UniProt P49327)